WNK1-SPAk complex

Organism: Homo sapiens

Subunits:
STE20/SPS1-related proline-alanine-rich protein kinase (STK39, UniProt Q9UEW8), EC 2.7.11.1. May act as a mediator of stress-activated signals
Serine/threonine-protein kinase WNK1 (WNK1, UniProt Q9H4A3), EC 2.7.11.1. Controls sodium and chloride ion transport by inhibiting the activity of WNK4, potentially by either phosphorylating the kinase or via an interaction between WNK4 and the autoinhibitory domain of WNK1. WNK4 regulates the activity of the thiazide- sensitive Na-Cl cotransporter, SLC12A3, by phosphorylation. WNK1 may also play a role in actin cytoskeletal reorganization